# SoxR regulon

Organism: Vibrio cholerae O1 biovar eltor str. N16961
Source: RegPrecise 3
Regulator type: Transcription factor
Regulation mode: activator (repressor)
Size: 2 genes in 2 operons
Method: comparative genomics reconstruction; positions are relative to the first gene's start codon

Regulated operons:
Operon soxR
  Site: ACCTCAAGTTAACTTTAGGT at -138 (score 6.9)
  soxR (VCA0084): Redox-sensitive transcriptional activator, MerR family
Operon PF07690
  Site: ACCTAAAGTTAACTTGAGGT at -60 (score 6.9)
  PF07690 (VCA0085): Permease of the major facilitator superfamily

Biological process: Superoxide stress response
Effector: Paraquat
Regulator family: MerR
Regulator locus tag: VCA0084
Regulog: SoxR - Vibrionales
